CellML model: Modelling the Electrophysiological Endothelial Cell Response to Bradykinin

Publication: PMID 12851795

This is the original unchecked version of the model imported from the previous CellML model repository, 24-Jan-2006.
Through their synthesis of vasoactive substances, such as nitric oxide and prostacyclin, the endothelial cells which line the blood vessels play an important role in the the local control of the vascular tone. Synthesis of the vasoactive agents is often induced by membrane hyperpolarisation, and the activation of the endothelial cells leads to an increase in the intracellular calcium concentration ([Ca2+]i), due to Ca2+ release from the intracellular stores, and Ca2+ influx from the extracellular space.
The peptide bradykinin is an endothelium-dependent vasodilator for most arteries. It stimulates the endothelial cells to secrete nitric oxide and endothelium-derived hyperpolarising factor, which act as relaxing agents. In coronary artery endothelial cells bradykinin produces a transient hyperpolarisation, which is also associated with an increase in [Ca2+]i. The binding of bradykinin to its cell surface receptor triggers a signal transduction cascade involving phospholipase C (PLC) and the production of inositol 1,4,5-trisphosphate (IP3), which in turn stimulates the release of Ca2+ from the intracellular stores (the sarcoplasmic reticulum, or SR).
In the Schuster et al. 2003 publication described here, the authors present a biophysical model of the membrane potential response of pig coronary artery endothelial cells in primary culture upon bradykinin stimulation (see the figure below). Model simulations demonstrate the model's ability to reproduce experimental results for both Ca2+ and membrane potential (Vm) dynamics.
The model has been described here in CellML (the raw CellML description of the Schuster et al. 2003 model can be downloaded in various formats as described in ).
The complete original paper reference is cited below:
Modelling the electrophysiological endothelial cell response to bradykinin, Alexander Schuster, Jean-Louis Beny, and Jean-Jacques Meister, 2003, European Biophysics Journal, 32, 370-380. PubMed ID: 12851795

Component membrane
  d(Vm)/dtime = (-1 / C) * (i_K + i_R)
Component IP3
  values: m3IP3 = 4, m4IP3 = 55, kIP3 = 0.1733 first order rate constant, A = 0.211
  d(IP3)/dtime = A * (1 + tanh((m3IP3 - time) / m4IP3)) - kIP3 * IP3
Component Ca
  values: m3SR = 1.1, m4SR = 0.3, m3PMCA = -6.19, m4PMCA = 0.39, kSR_rel = 180 flux, kPMCA = 0.679 flux
  d(Ca)/dtime = kSR_rel / 2 * (1 + tanh((IP3 - m3SR) / m4SR)) - kPMCA / 2 * (1 + tanh((log10(Ca) - m3PMCA) / m4PMCA))
Component Jcat
  values: ECa = 50 millivolt, Gcat = 0.66 nanomolar per millivolt second, m3cat = -6.18, m4cat = 0.37
  Jcat = Gcat * (ECa - Vm) * 0.5 * (1 + tanh((log10(Ca) - m3cat) / m4cat))
Component potassium_current
  values: Gtot = 6927 picoS, E_K = -80 millivolt, a = 53.3, b = -80.8, c = -6.4, m3 = 0.00132, m4 = 0.3
  i_K = Gtot * (Vm - E_K) * (0.4 * PoBKCa + 0.6 * PoSKCa)
  PoBKCa = 0.5 * (1 + tanh(((log10(Ca) - c) * (Vm - b) - a) / (m3 * (Vm + a * (log10(Ca) - c) - b)^2 + m4)))
Component repolarising_current
  values: GR = 955 picoS, Vrest = -31.1 millivolt
  i_R = GR * (Vm - Vrest)